VBA2 (SGD:S000000497)
GO-CAM causal activity model. Organism: Saccharomyces cerevisiae S288C.

Annotated activities:
- VBA2 has basic amino acid transmembrane transporter activity [mutant phenotype: PMID 15572352]
- VBA2 acts in basic amino acid transport [mutant phenotype: PMID 15572352]
- VBA2 acts in transmembrane transport [mutant phenotype: PMID 15572352]
Other statements:
- VBA2 (located in endoplasmic reticulum) [high throughput direct assay: PMID 26928762]
- VBA2 (located in fungal-type vacuole membrane) [direct assay: PMID 15572352]